F420H2 dehydrogenase subunit C
KEGG ortholog K22160
Symbol: fpoC
EC: 1.5.98.3

[Functional classification]
  KEGG Orthology (KO) > Not Included in Pathway or Brite > Unclassified: metabolism > Enzymes with EC numbers
  Enzymes > 1. Oxidoreductases > 1.5  Acting on the CH-NH group of donors > 1.5.98  With other, known, physiological acceptors > 1.5.98.3  coenzyme F420:methanophenazine dehydrogenase

[Cross-references]
  COG: COG0852
  TC: 3.D.9.1

[References]
  Baumer S et al. The F420H2 dehydrogenase from Methanosarcina mazei is a Redox-driven proton pump closely related to NADH dehydrogenases. J Biol Chem 275:17968-73 (2000) doi:10.1074/jbc.M000650200
